L-histidine degradation into L-glutamate in Streptococcus pyogenes serotype M6 (strain ATCC BAA-946 / MGAS10394)

Class: Amino-acid degradation

Sub-pathway: N-formimidoyl-L-glutamate from L-histidine
Step 1 of 3: Histidine ammonia-lyase, gene hutH (M6_Spy1774), UniProt Q5X9K4, EC 4.3.1.3
  L-histidine = trans-urocanate + NH4(+) [RHEA:21232]
  Location: Cytoplasm
  Evidence for the pathway: by sequence model
Step 3 of 3: Imidazolonepropionase, gene hutI (M6_Spy1767), UniProt Q5X9L1, EC 3.5.2.7
  4-imidazolone-5-propanoate + H2O = N-formimidoyl-L-glutamate [RHEA:23660]
  Cofactors: Zn(2+), Fe(3+)
  Location: Cytoplasm
  Function: Catalyzes the hydrolytic cleavage of the carbon-nitrogen bond in imidazolone-5-propanoate to yield N-formimidoyl-L-glutamate. It is the third step in the universal histidine degradation pathway.
  Evidence for the pathway: by sequence model

Sub-pathway: L-glutamate from N-formimidoyl-L-glutamate (hydrolase route)
Step 1 of 1: Formimidoylglutamase, gene hutG (M6_Spy1776), UniProt Q5X9K2, EC 3.5.3.8
  N-formimidoyl-L-glutamate + H2O = formamide + L-glutamate [RHEA:22492]
  Cofactors: Mn(2+)
  Function: Catalyzes the conversion of N-formimidoyl-L-glutamate to L-glutamate and formamide.
  Evidence for the pathway: by sequence model
